Relations of Homo sapiens CDK2AP2 in Comparative Toxicogenomics Database, through Pathway Commons
Gene-to-gene relations here were derived automatically, often by joining two papers through a shared chemical. They need not mean that one gene acts on the other.

CDK2AP2 has its state changed by AQP7 [PMID 11972053, 32406909]; AQP9 [PMID 11972053, 19341753, 32406909]; AS3MT [PMID 28537708, 32406909]; CTSL [PMID 23968587, 32406909]; GSTO1 [PMID 16930657, 32406909]; PNP [PMID 12928150, 19248796, 32406909]; SLCO1B1 [PMID 16479312, 32406909].
CDK2AP2 is affected by 17beta-estradiol [PMID 16474171, 30077407, 32145629]; 17beta-hydroxy-5alpha-androstan-3-one [PMID 29581250]; 2,3,7,8-tetrachlorodibenzodioxine [PMID 20106945, 21632981, 33387578, 34747641]; CGP 52608 [PMID 28238834]; Enterolactone [PMID 19167446]; Licochalcone B [PMID 33647349]; N(alpha)-methyl-L-tryptophan [PMID 31054353]; O-methyleugenol [PMID 32234424]; Resveratrol [PMID 23557933]; Selenium [PMID 19244175]; arsenite(3-) [PMID 32406909]; beauvericin [PMID 29203277]; benzo[a]pyrene [PMID 20106945, 27195522, 27901495]; bisphenol A [PMID 16474171, 21786754, 30903817]; cadmium atom [PMID 35301059, 37325564]; cisplatin [PMID 19561079, 27594783]; copper(II) sulfate [PMID 19549813]; coumestrol [PMID 19167446]; cyclosporin A [PMID 20106945, 21632981, 25562108, 27989131]; dicrotophos [PMID 28302478]; diuron [PMID 35967413]; fluvastatin [PMID 16996129]; formaldehyde [PMID 23649840]; genistein [PMID 16474171]; methyl methanesulfonate [PMID 23649840].
CDK2AP2 is affected by nickel atom [PMID 24768652, 25583101]; perfluorononanoic acid [PMID 32588087]; polychlorobiphenyl [PMID 16474171]; temozolomide [PMID 31758290]; thapsigargin [PMID 22378314, 29453283]; tunicamycin [PMID 17127020, 22378314, 29453283]; urethane [PMID 28818685]; valproic acid [PMID 21427059, 23179753, 25979313]; zoledronic acid [PMID 16996129].
CDK2AP2 is in a complex with G3BP1; RORA.